superpathway of mycolyl-arabinogalactan-peptidoglycan complex biosynthesis

44 reactions in ModelSEED biochemistry, ordered through shared intermediates.

1. UDP-glucose 4-epimerase (rxn00214): UDP-glucose <=> UDP-galactose. EC 5.1.3.2; dG'0 -0.7 +/- 0.0 kcal/mol (openTECR)
2. UDP-D-galactopyranose furanomutase (rxn00358): UDP-galactose <=> UDP-D-galacto-1,4-furanose. EC 5.4.99.9; dG'0 2.8 +/- 0.5 kcal/mol (eQuilibrator)
3. RXN-11072.c (rxn21373): UDP-D-galacto-1,4-furanose + Rha-GlcNAc-P-P-C50 <=> UDP + H+ + beta-D-Galf-Rha-GlcNAc-P-P-C50. EC 2.4.1.-; dG'0 -2.1 +/- 0.5 kcal/mol (eQuilibrator)
4. RXN-11075.c (rxn21375): UDP-D-galacto-1,4-furanose + beta-D-Galf-Rha-GlcNAc-P-P-C50 <=> UDP + H+ + beta-D-Galf-(1->5)-beta-D-Galf-Rha-GlcNAc-P-P-C50. EC 2.4.1.-; dG'0 -2.6 +/- 0.5 kcal/mol (eQuilibrator)
5. unnamed reaction (rxn46297): 28 UDP-D-galacto-1,4-furanose + beta-D-Galf-(1->5)-beta-D-Galf-Rha-GlcNAc-P-P-C50 <=> 28 UDP + 28 H+ + (Galf)30-Rha-GlcNAc-P-P-C50. EC 2.4.1.288
6. RXN-11091.c (rxn21393): 3 decaprenylphosphoryl-beta-D-arabinofuranose + (Galf)30-Rha-GlcNAc-P-P-C50 => 6 H+ + 3 Decaprenol phosphate + (Araf)3(Galf)30-Rha-GlcNAc-P-P-C50
7. RXN-11078.c (rxn21378): H+ + PRPP + Decaprenol phosphate <=> PPi + decaprenylphosphoryl-beta-D-5-phosphoribose. EC 2.4.2.-, 2.4.2.45
8. RXN-11079.c (rxn21380): H2O + decaprenylphosphoryl-beta-D-5-phosphoribose => Phosphate + DPR. dG'0 -3.3 +/- 1.5 kcal/mol (dGPredictor)
9. RXN-11080.c (rxn21381): DPR + NAD-P-OR-NOP <=> H+ + DPX + NADH-P-OR-NOP
10. RXN-11081.c (rxn21384): H+ + DPX + NADH-P-OR-NOP <=> decaprenylphosphoryl-beta-D-arabinofuranose + NAD-P-OR-NOP
11. RXN-11082.c (rxn21387): 51 decaprenylphosphoryl-beta-D-arabinofuranose + (Araf)3(Galf)30-Rha-GlcNAc-P-P-C50 <=> 51 H+ + 51 Decaprenol phosphate + mycobacterial arabinogalactan containing linear arabinofuran
12. RXN-11092.c (rxn21394): 3 Decaprenol phosphate + (Araf)64(Galf)30-Rha-GlcNAc-P-P-C50 => 3 decaprenylphosphoryl-beta-D-arabinofuranose + mycobacterial arabinogalactan containing linear arabinofuran. EC 2.4.2.47
13. RXN-11094.c (rxn21397): 31 decaprenylphosphoryl-beta-D-arabinofuranose + (Araf)64(Galf)30-Rha-GlcNAc-P-P-C50 <=> 31 Decaprenol phosphate + mycobacterial arabinogalactan containing extended alpha(1->3) arabinofuran linkages
14. RXN-11093.c (rxn21396): 6 Decaprenol phosphate + (Araf)70(Galf)30-Rha-GlcNAc-P-P-C50 => 6 decaprenylphosphoryl-beta-D-arabinofuranose + mycobacterial arabinogalactan containing extended alpha(1->3) arabinofuran linkages
15. unnamed reaction (rxn48553): 3 decaprenylphosphoryl-beta-D-arabinofuranose + Acceptor + (Galf)30-Rha-GlcNAc-P-P-C50 <=> 4 H+ + 3 Decaprenol phosphate + (Araf)3(Galf)30-Rha-GlcNAc-P-P-C50 + Donor-H2. EC 2.4.2.46
16. RXN-6380.c (rxn24150): UDP-N-acetylglucosamine + Decaprenol phosphate <=> UMP + GlcNAc-PP-C50. EC 2.4.1.-, 2.7.8.35
17. RXN-11070.c (rxn21371): dTDP-rhamnose + GlcNAc-PP-C50 <=> H+ + dTDP + Rha-GlcNAc-P-P-C50. EC 2.4.1.-, 2.4.1.289; dG'0 -4.0 +/- 0.7 kcal/mol (eQuilibrator)
18. ATP:D-ribose-5-phosphate diphosphotransferase (rxn00770): ATP + ribose-5-phosphate <=> AMP + H+ + PRPP. EC 2.7.6.1; dG'0 -2.3 +/- 0.4 kcal/mol (openTECR)
19. Isopentenyl-diphosphate delta3-delta2-isomerase (rxn00830): Isopentenyldiphosphate <=> DMAPP. EC 5.3.3.2; dG'0 -1.2 +/- 0.0 kcal/mol (openTECR)
20. GPPSYN-RXN (rxn01213): Isopentenyldiphosphate + DMAPP => PPi + Geranyldiphosphate. EC 2.5.1.1
21. Z-farnesyl diphosphate synthase (rxn14126): Isopentenyldiphosphate + Geranyldiphosphate => PPi + (2Z,6E)-Farnesyl diphosphate. EC 2.5.1.68
22. (2Z,6E)-farnesyl-diphosphate:isopentenyl-diphosphate farnesylcistransferase (adding 7 isopentenyl units) (rxn16106): 7 Isopentenyldiphosphate + (2Z,6E)-Farnesyl diphosphate => 7 PPi + (2Z,6Z,10Z,14Z,18Z,22Z,26Z,30Z,34E)-Decaprenyl diphosphate. EC 2.5.1.86
23. RXN-11027.c (rxn21321): H2O + (2Z,6Z,10Z,14Z,18Z,22Z,26Z,30Z,34E)-Decaprenyl diphosphate => Phosphate + H+ + Decaprenol phosphate. EC 3.6.1.-; dG'0 -6.7 +/- 1.5 kcal/mol (dGPredictor)
24. D-Glucosamine 1-phosphate 1,6-phosphomutase (rxn01485): D-Glucosamine1-phosphate <=> D-Glucosamine phosphate. EC 5.4.2.10; dG'0 -0.8 +/- 0.1 kcal/mol (openTECR)
25. L-glutamine:D-fructose-6-phosphate isomerase (deaminating) (rxn15064): L-Glutamine + beta-D-Fructose 6-phosphate <=> L-Glutamate + D-Glucosamine phosphate. EC 2.6.1.16; dG'0 -6.0 +/- 0.7 kcal/mol (eQuilibrator)
26. dTTP:alpha-D-glucose-1-phosphate thymidylyltransferase (rxn01675): H+ + Glucose-1-phosphate + TTP <=> PPi + dTDPglucose. EC 2.7.7.24; dG'0 0.2 +/- 0.0 kcal/mol (openTECR)
27. dTDPglucose 4,6-hydro-lyase (rxn01997): dTDPglucose => H2O + dTDP-4-oxo-6-deoxy-D-glucose. EC 4.2.1.46; dG'0 -9.4 +/- 0.8 kcal/mol (eQuilibrator)
28. beta-D-Glucose 6-phosphate ketol-isomerase (rxn02380): beta-D-Glucose 6-phosphate <=> D-fructose-6-phosphate. EC 5.3.1.9; dG'0 0.7 +/- 0.3 kcal/mol (openTECR)
29. Acetyl-CoA:D-glucosamine-1-phosphate N-acetyltransferase (rxn03638): Acetyl-CoA + D-Glucosamine1-phosphate <=> CoA + H+ + N-Acetyl-D-glucosamine1-phosphate. EC 2.3.1.157
30. UTP:N-acetyl-alpha-D-glucosamine-1-phosphate uridylyltransferase (rxn00293): UTP + H+ + N-Acetyl-D-glucosamine1-phosphate <=> PPi + UDP-N-acetylglucosamine. EC 2.7.7.23; dG'0 0.4 +/- 0.0 kcal/mol (openTECR)
31. N-acetylglucosamine-1-phosphate uridyltransferase (rxn28025): UTP + H+ + N-Acetyl-alpha-D-glucosamine 1-phosphate <=> PPi + UDP-N-acetylglucosamine. EC 2.7.7.23; dG'0 0.4 +/- 0.0 kcal/mol (openTECR)
32. glucose-6-phosphate isomerase (rxn20522): beta-D-Glucose 6-phosphate <=> beta-D-Fructose 6-phosphate. EC 5.3.1.9; dG'0 0.7 +/- 0.3 kcal/mol (openTECR)
33. Glucose 6 Phosphate Isomerase (rxn33838): D-glucose-6-phosphate <=> beta-D-Fructose 6-phosphate. EC 5.3.1.9; dG'0 0.7 +/- 0.3 kcal/mol (openTECR)
34. RXN-11077.c (rxn21376): UDP + 1-6-Galactofuran => UDP-D-galacto-1,4-furanose + 1-5-Galactofuran. EC 2.4.1.-
35. unnamed reaction (rxn40946): UDP-D-galactopyranose <=> UDP-D-galacto-1,4-furanose. EC 5.4.99.9; dG'0 2.2 +/- 0.2 kcal/mol (eQuilibrator)
36. trehalose-mono-mycolate O-mycolyltransferase (rxn26572): Mycobacterial-Arabinogalactans + CPD1G-1344 <=> TRHL + MAPc. EC 2.3.1.-
37. UDP-glucose epimerase (rxn27412): UDP-GLUCOSE <=> UDP-galactose. EC 5.1.3.2; dG'0 -0.7 +/- 0.0 kcal/mol (openTECR)
38. Acetyl-CoA:D-glucosamine-1-phosphate N-acetyltransferase (rxn33581): Acetyl-CoA + D-Glucosamine1-phosphate <=> CoA + H+ + N-Acetyl-alpha-D-glucosamine 1-phosphate. EC 2.3.1.157
39. unnamed reaction (rxn45945): UDP-glucose <=> UDP-D-galactopyranose. EC 5.1.3.2; dG'0 -0.7 +/- 0.0 kcal/mol (openTECR)
40. RXN-11080.c.metaexp.NADP_NADPH (rxn37037): NADP + DPR <=> NADPH + H+ + DPX. dG'0 2.2 +/- 0.4 kcal/mol (eQuilibrator)
41. RXN-11081.c.metaexp.NADP_NADPH (rxn37039): NADPH + H+ + DPX <=> NADP + decaprenylphosphoryl-beta-D-arabinofuranose. dG'0 -2.2 +/- 0.4 kcal/mol (eQuilibrator)
42. RXN-11081.c.metaexp.NAD_NADH (rxn37040): NADH + H+ + DPX <=> NAD + decaprenylphosphoryl-beta-D-arabinofuranose. EC 1.1.1.333; dG'0 -2.2 +/- 0.4 kcal/mol (eQuilibrator)
43. RXN-11080.c.metaexp.NAD_NADH (rxn37038): NAD + DPR <=> NADH + H+ + DPX. dG'0 2.2 +/- 0.4 kcal/mol (eQuilibrator)
44. trans,octacis-decaprenylphospho-beta-D-ribofuranose:FAD 2-oxidoreductase (rxn40012): FAD + DPR <=> FADH2 + DPX. EC 1.1.98.3

Classes: Cell Wall Biosynthesis; Cell Structure Biosynthesis

Contains: D-sorbitol biosynthesis I; dTDP-L-rhamnose biosynthesis; geranyl diphosphate biosynthesis; mono-trans, poly-cis decaprenyl phosphate biosynthesis; mycolyl-arabinogalactan-peptidoglycan complex biosynthesis; O-antigen building blocks biosynthesis (E. coli); PRPP biosynthesis; UDP-α-D-galactofuranose biosynthesis; UDP-α-D-galactose biosynthesis; UDP-N-acetyl-D-glucosamine biosynthesis I